MNXR156359: Exchange reaction for 3-hydroxy-simvastatin-acid form form in bile

Reaction: 3'-hydroxy-simvastatin-acid form (MNXM744437) [side 1] = 3'-hydroxy-simvastatin-acid form (MNXM744437) [side 2]
Mass and charge balanced. Transport between compartments.

The same reaction in each source database:
- BiGG EX_3hsmvacid_e (Exchange reaction for 3-hydroxy-simvastatin-acid form form in bile): 3'-hydroxy-simvastatin-acid form [model boundary] = 3'-hydroxy-simvastatin-acid form [extracellular]
